Reaction class: C1b-C1y:*-O2x:C1z+O1a-C1y+O1a; C1z-C1y:O1a+O2x+*-*+*+N1a:C1b+C1y-C1y+C1y; O2x-O2x:C1z+*-*+C1y:C1y-C1y
KEGG reaction class RC00163 (atom-type changes at the reaction centre, the different atoms and the matched atoms)

Substrate-product pairs:
  D-Fructose 6-phosphate / D-Glucosamine 6-phosphate
  D-Tagatose 6-phosphate / D-Galactosamine 6-phosphate

Reactions:
  D-Glucosamine 6-phosphate + H2O <=> D-Fructose 6-phosphate + Ammonia (R00765)
  L-Glutamine + D-Fructose 6-phosphate <=> L-Glutamate + D-Glucosamine 6-phosphate (R00768)
  D-Galactosamine 6-phosphate + H2O <=> D-Tagatose 6-phosphate + Ammonia (R08365)

Pathways:
  Galactose metabolism (rn00052)
  Amino sugar and nucleotide sugar metabolism (rn00520)
  Metabolic pathways (rn01100)
  Biosynthesis of nucleotide sugars (rn01250)

Orthologs:
  glutamine---fructose-6-phosphate transaminase (isomerizing) [EC:2.6.1.16] (K00820)
  D-galactosamine 6-phosphate deaminase/isomerase [EC:3.5.99.-] (K02082)
  glucosamine-6-phosphate deaminase [EC:3.5.99.6] (K02564)
